EC 2.3.1.18: galactoside O-acetyltransferase (BRENDA)
Reaction: acetyl-CoA + a beta-D-galactoside = CoA + a 6-acetyl-beta-D-galactoside
Class: Transferases > Acyltransferases > Transferring groups other than aminoacyl groups
Synonyms: acetyltransferase, galactoside, galactoside acetyltransferase, galactoside O-acetyltransferase, galactoside transacetylase, GAT, LacA, SACOL2570, thiogalactoside acetyltransferase, thiogalactoside transacetylase

Protein in Escherichia coli: ML308 [Zabin 1963, Zabin 1962]; A324-5 [Musso 1973]; studied in [Zabin 1984, Fried 1980, Fowler 1985, Lewendon 1995, Wang 1999, Roderick 2005]; gene lacA [Radeghieri 2007]; lacA (P07464) (from chain A residues 131-165 are prepared as synthetical peptide and investigated) [Ballano 2008]
Reaction and mechanism in Escherichia coli: acetyl-CoA + a beta-D-galactoside = CoA + a 6-acetyl-beta-D-galactoside (ordered bi-bi reaction mechanism with acetyl-CoA and CoA as the first substrate and final product, respectively) [Musso 1973]; acetyl-CoA + a beta-D-galactoside = CoA + a 6-acetyl-beta-D-galactoside (Tyr83 is essential for enzyme activity) [Radeghieri 2007]
Natural substrates and products in Escherichia coli: additional information; comment, then products: it is suggested that the enzyme plays an important role in lactose utilization (not stated) [Fried 1980]; acetyl-CoA + a beta-D-galactoside -> CoA + a 6-acetyl-beta-D-galactoside (prevents accumulation of methyl-1-thio-beta-D-galactoside, serves as a backup device to avoid metabolic congestion) [Roderick 2005]; acetyl-CoA + a beta-D-galactoside -> CoA + a 6-acetyl-beta-D-galactoside [Radeghieri 2007]; acetyl-CoA + beta-D-galactoside -> CoA + 6-acetyl-beta-D-galactoside [Radeghieri 2007]
Substrates and products in Escherichia coli: acetyl-CoA + isopropyl beta-D-thiogalactoside -> CoA + isopropyl 6-O-acetyl-beta-D-thiogalactoside [Zabin 1963, Zabin 1962, Musso 1973, Fried 1980]; acetyl-CoA + beta-D-methylgalactoside -> CoA + 6-O-acetyl-beta-D-methylgalactoside [Zabin 1962]; acetyl-CoA + beta-D-phenylgalactoside -> CoA + 6-O-acetyl-beta-D-phenylgalactoside [Zabin 1962, Lewendon 1995]; acetyl-CoA + beta-D-phenylglucoside -> CoA + 6-O-acetyl-beta-D-phenylglucoside [Zabin 1962]; acetyl-CoA + beta-D-thiodigalactoside -> CoA + 6-O-acetyl-beta-D-thiodigalactoside [Zabin 1962]; acetyl-CoA + beta-D-thiophenylglucoside -> CoA + 6-O-acetyl-beta-D-thiophenylglucoside [Zabin 1962]; acetyl-CoA + butyl beta-D-thiogalactoside -> CoA + butyl 6-O-acetyl-beta-D-thiogalactoside [Zabin 1962]; acetyl-CoA + methyl beta-D-thiogalactoside -> CoA + methyl 6-O-acetyl-beta-D-thiogalactoside [Zabin 1962]; acetyl-CoA + phenyl beta-D-thiogalactoside -> CoA + 6-O-acetyl-beta-D-thiophenylgalactoside [Zabin 1962]; palmitoyl-CoA [Zabin 1962]; inactive: succinyl-CoA [Zabin 1962]; butyryl-CoA is about 10% as effective as acetyl-CoA, enzyme catalyzes the transfer of acetyl from acetyl-CoA to thiogalactosides but not or at much slower rate to galactosides except when a phenyl group is attached to the oxygen atom at carbon 1, a phenyl group substitution also allows glucosides to react [Zabin 1962]; acetyl-CoA + o-nitrophenyl-beta-D-galactoside -> CoA + o-nitrophenyl 6-O-acetyl-beta-D-galactoside [Musso 1973]; acetyl-CoA + o-nitrophenyl-beta-D-thiogalactoside -> CoA + o-nitrophenyl 6-O-acetyl-beta-D-thiogalactoside [Musso 1973]; acetyl-CoA + p-nitrophenyl-beta-D-galactoside -> CoA + p-nitrophenyl 6-O-acetyl-beta-D-galactoside (twice as effective as isopropyl-beta-D-thiogalactoside) [Musso 1973]; acetyl-CoA + p-nitrophenyl-beta-D-glucoside -> CoA + p-nitrophenyl-6-O-acetyl-beta-D-glucoside [Musso 1973]; acetyl-CoA + p-nitrophenyl-beta-D-lactoside -> CoA + p-nitrophenyl 6-O-acetyl-beta-D-lactoside [Musso 1973]; acetyl-CoA + p-nitrophenyl-beta-D-thiogalactoside -> CoA + p-nitrophenyl 6-O-acetyl-beta-D-thiogalactoside [Musso 1973]; crotonyl-CoA [Musso 1973]; oleoyl-CoA [Musso 1973]; it is suggested that the enzyme plays an important role in lactose utilization; products: (not stated) [Fried 1980]; 4-nitrophenyl alpha-D-galactopyranoside + acetyl-CoA -> 4-nitrophenyl 6-O-acetyl-alpha-D-galactopyranoside + CoA [Lewendon 1995]; acetyl-CoA + o-nitrophenyl-beta-D-galactopyranoside -> CoA + o-nitrophenyl 6-O-acetyl-beta-D-galactoside [Lewendon 1995]
Substrates and products in Escherichia coli: acetyl-CoA + p-nitrophenyl-beta-D-galactopyranoside -> CoA + p-nitrophenyl 6-O-acetyl-beta-D-galactopyranoside [Lewendon 1995]; acetyl-CoA + p-nitrophenyl-beta-D-glucopyranoside -> CoA + p-nitrophenyl 6-O-acetyl-beta-D-glucopyranoside [Lewendon 1995]; acetyl-CoA + p-nitrophenyl-beta-D-lactopyranoside -> CoA + p-nitrophenyl 6-O-acetyl-beta-D-lactopyranoside [Lewendon 1995]; butyryl-CoA + p-nitrophenyl-beta-D-galactopyranoside -> CoA + p-nitrophenyl 6-O-butyryl-beta-D-galactopyranoside [Lewendon 1995]; enzyme catalyses transfer of an acetyl group from acetyl-CoA to the 6-hydroxyl group of a beta-D-galactoside [Lewendon 1995, Wang 1999]; propionyl-CoA + p-nitrophenyl-beta-D-galactopyranoside -> CoA + p-nitrophenyl 6-O-propionyl-beta-D-galactopyranoside [Lewendon 1995]; acetyl-CoA + a beta-D-galactoside -> CoA + a 6-acetyl-beta-D-galactoside [Roderick 2005]; 4-nitrophenyl beta-D-galactopyranoside + acetyl-CoA -> 4-nitrophenyl 6-O-acetyl-beta-D-galactopyranoside + CoA [Radeghieri 2007]; isopropyl-thio-beta-D-galactopyranoside -> ? [Radeghieri 2007]; isopropyl-thio-beta-D-galactopyranoside + acetyl-CoA -> 6-acetyl-isopropyl-thio-beta-D-galactopyranoside + CoA [Radeghieri 2007]; isopropyl-thio-beta-D-galactopyranoside + acetyl-CoA -> isopropyl 6-O-acetyl-1-thio-beta-D-galactopyranoside + CoA [Radeghieri 2007]; p-nitrophenyl-beta-D-galactopyranoside -> ? [Radeghieri 2007]; p-nitrophenyl-beta-D-galactopyranoside + acetyl-CoA -> p-nitrophenyl 6-O-acetyl-beta-D-galactopyranoside + CoA [Radeghieri 2007]
Cofactors in Escherichia coli: acetyl-CoA [Radeghieri 2007]
Metals and ions in Escherichia coli: Mn2+ (stimulates when enzyme is initially incubated with the ion in Tris buffer but has no effect if initially incubated in phosphate or if added to the standard assay medium containing 0.05 M phosphate) [Zabin 1963]; no requirement for divalent cation [Zabin 1962]; MgSO4 (1 mM, addition to 5,5'-dithiobis(2-nitrobenzoic acid) assay mixture lacking EDTA inhibits, preincubation of transacetylase (2 mg/ml in 0.05 M Tris, pH 7.8) with MgSO4 for 1 h at 30°C and subsequent dilution of the enzyme 1000-fold in 5,5'-dithiobis(2-nitrobenzoic acid) assay mixture lacking both EDTA and the metal ion stimulates) [Musso 1973]
Inhibitors (-) in Escherichia coli: Co2+ (slight) [Zabin 1962]; Cu2+ [Zabin 1962]; Mn2+ (slight) [Zabin 1962]; p-chloromercuribenzoate [Zabin 1962]; Zn2+ (slight) [Zabin 1962]; 1,10-phenanthroline (weak) [Musso 1973]; acetyl-CoA [Musso 1973]; CoA [Musso 1973]; MgSO4 (1 mM, addition to 5,5'-dithiobis(2-nitrobenzoic acid) assay mixture lacking EDTA inhibits, preincubation of transacetylase (2 mg/ml in 0.05 M Tris, pH 7.8) with MgSO4 for 1 h at 30°C and subsequent dilution of the enzyme 1000fold in 5,5'-dithiobis(2-nitrobenzoic acid) assay mixture lacking both EDTA and the metal ion stimulates) [Musso 1973]; MnSO4 (40% inhibition) [Musso 1973]; iodoacetamide (complete inactivation) [Lewendon 1995]
Ki in Escherichia coli: 0.057 mM for acetyl-CoA [Musso 1973]; 0.068 mM for CoA [Musso 1973]
KM in Escherichia coli: 0.04 mM for acetyl-CoA [Zabin 1962]; 360 mM for isopropyl beta-D-thiogalactoside [Zabin 1962]; 0.18 mM for acetyl-CoA [Musso 1973]; 770 mM for isopropyl beta-D-thiogalactoside [Musso 1973]; 0.059 mM for acetyl-CoA (phenyl-beta-D-galactopyranoside) [Lewendon 1995]; 0.065 mM for acetyl-CoA (p-nitrophenyl-beta-D-galactopyranoside) [Lewendon 1995]; 0.082 mM for acetyl-CoA (o-nitrophenyl-beta-D-galactopyranoside) [Lewendon 1995]; 0.098 mM for propionyl-CoA (p-nitrophenyl-beta-D-galactopyranoside) [Lewendon 1995]; 0.104 mM for acetyl-CoA (p-nitrophenyl-beta-D-galactopyranoside) [Lewendon 1995]; 0.221 mM for butyryl-CoA (p-nitrophenyl-beta-D-galactopyranoside) [Lewendon 1995]; 0.266 mM for acetyl-CoA (p-nitrophenyl-beta-D-lactopyranoside) [Lewendon 1995]; 25.2 mM for p-nitrophenyl-beta-D-galactopyranoside (acetyl donor: butyrylCoA) [Lewendon 1995]; 40.2 mM for p-nitrophenyl-beta-D-galactopyranoside (acetyl donor: acetyl-CoA) [Lewendon 1995]; 45.6 mM for p-nitrophenyl-beta-D-galactopyranoside (acetyl donor: propionyl-CoA) [Lewendon 1995]; 57.9 mM for p-nitrophenyl-alpha-D-galactopyranoside (acetyl donor: acetyl-CoA) [Lewendon 1995]; 60.2 mM for p-nitrophenyl-beta-D-galactopyranoside (acetyl donor: acetyl-CoA) [Lewendon 1995]; 63.4 mM for p-nitrophenyl-beta-D-galactopyranoside (acetyl donor: acetyl-CoA) [Lewendon 1995]; 63.4 mM for phenyl-beta-D-galactopyranoside (acetyl donor: acetyl-CoA) [Lewendon 1995]; 67.9 mM for o-nitrophenyl-beta-D-galactopyranoside (acetyl donor: acetyl-CoA) [Lewendon 1995]; 12 mM for p-nitrophenyl-beta-D-galactopyranoside (H155A variant) [Radeghieri 2007]; 24.1 mM for 4-nitrophenyl-beta-D-galactopyranoside (25°C, mutant Y83L) [Radeghieri 2007]; 24.1 mM for p-nitrophenyl-beta-D-galactopyranoside (hexahistidine-tagged Y83L mutant) [Radeghieri 2007]; 27.2 mM for 4-nitrophenyl-beta-D-galactopyranoside (25°C, wild-type enzyme) [Radeghieri 2007]; 27.2 mM for p-nitrophenyl-beta-D-galactopyranoside (hexahistidine-tagged wild type enzyme) [Radeghieri 2007]; 29.5 mM for 4-nitrophenyl-beta-D-galactopyranoside (25°C, mutant Y83F) [Radeghieri 2007]; 29.5 mM for p-nitrophenyl-beta-D-galactopyranoside (hexahistidine-tagged Y83F mutant) [Radeghieri 2007]; 60 mM for p-nitrophenyl-beta-D-galactopyranoside (wild type enzyme) [Radeghieri 2007]; 97 mM for 4-nitrophenyl-beta-D-galactopyranoside (25°C, mutant Y83V) [Radeghieri 2007]; 97 mM for p-nitrophenyl-beta-D-galactopyranoside (hexahistidine-tagged Y83V mutant) [Radeghieri 2007]; 629 mM for isopropyl-thio-beta-D-galactopyranoside (hexahistidine-tagged wild type enzyme) [Radeghieri 2007]
KM in Escherichia coli: 770 mM for isopropyl-thio-beta-D-galactopyranoside (wild type enzyme) [Radeghieri 2007]; 1150 mM for isopropyl-thio-beta-D-galactopyranoside (hexahistidine-tagged Y83V mutant) [Radeghieri 2007]; 2440 mM for isopropyl-thio-beta-D-galactopyranoside (hexahistidine-tagged Y83L mutant) [Radeghieri 2007]; 2720 mM for isopropyl-thio-beta-D-galactopyranoside (hexahistidine-tagged Y83F mutant) [Radeghieri 2007]
kcat in Escherichia coli: 0.054 s-1 for p-nitrophenyl-beta-D-galactopyranoside (acetyl donor: butyryl-CoA) [Lewendon 1995]; 1.42 s-1 for 4-nitrophenyl alpha-D-galactopyranoside (acetyl donor: acetyl-CoA) [Lewendon 1995]; 1.84 s-1 for p-nitrophenyl-beta-D-glucopyranoside (acetyl donor: acetyl-CoA) [Lewendon 1995]; 1.84 s-1 for p-nitrophenyl-beta-D-lactopyranoside (acetyl donor: acetyl-CoA) [Lewendon 1995]; 5.8 s-1 for p-nitrophenyl-beta-D-galactopyranoside (acetyl donor: propionyl-CoA) [Lewendon 1995]; 8.9 s-1 for o-nitrophenyl-beta-D-galactopyranoside (acetyl donor: acetyl-CoA) [Lewendon 1995]; 13 s-1 for phenyl-beta-D-galactopyranoside (acetyl donor: acetyl-CoA) [Lewendon 1995]; 14.7 s-1 for p-nitrophenyl-beta-D-galactopyranoside (acetyl donor: acetyl-CoA) [Lewendon 1995]; 0.006 s-1 for 4-nitrophenyl-beta-D-galactopyranoside (25°C, mutant Y83L) [Radeghieri 2007]; 0.006 s-1 for p-nitrophenyl-beta-D-galactopyranoside (hexahistidine-tagged Y83L mutant) [Radeghieri 2007]; 0.0082 s-1 for p-nitrophenyl-beta-D-galactopyranoside (H155A variant) [Radeghieri 2007]; 0.022 s-1 for 4-nitrophenyl-beta-D-galactopyranoside (25°C, mutant Y83V) [Radeghieri 2007]; 0.022 s-1 for p-nitrophenyl-beta-D-galactopyranoside (hexahistidine-tagged Y83V mutant) [Radeghieri 2007]; 0.175 s-1 for isopropyl-thio-beta-D-galactopyranoside (hexahistidine-tagged Y83V mutant) [Radeghieri 2007]; 0.31 s-1 for isopropyl-thio-beta-D-galactopyranoside (hexahistidine-tagged Y83L mutant) [Radeghieri 2007]; 4.9 s-1 for 4-nitrophenyl-beta-D-galactopyranoside (25°C, mutant Y83F) [Radeghieri 2007]; 4.9 s-1 for p-nitrophenyl-beta-D-galactopyranoside (hexahistidine-tagged Y83F mutant) [Radeghieri 2007]; 11.1 s-1 for 4-nitrophenyl-beta-D-galactopyranoside (25°C, wild-type enzyme) [Radeghieri 2007]; 11.1 s-1 for p-nitrophenyl-beta-D-galactopyranoside (hexahistidine-tagged wild type enzyme) [Radeghieri 2007]; 14.7 s-1 for p-nitrophenyl-beta-D-galactopyranoside (wild type enzyme) [Radeghieri 2007]; 122 s-1 for isopropyl-thio-beta-D-galactopyranoside (hexahistidine-tagged wild type enzyme) [Radeghieri 2007]; 133 s-1 for isopropyl-thio-beta-D-galactopyranoside (wild type enzyme) [Radeghieri 2007]; 168 s-1 for isopropyl-thio-beta-D-galactopyranoside (hexahistidine-tagged Y83F mutant) [Radeghieri 2007]
Specific activity in Escherichia coli: 35.3 µmol/min/mg (isopropyl 6-O-acetyl-beta-D-thiogalactoside produced) [Zabin 1963]
Localisation in Escherichia coli: activity present in supernatant solution [Zabin 1962]; cytoplasm [Fowler 1985]
Variants in Escherichia coli: H115A (kcat highly decreased, histidyl residue has an important catalytic role) [Lewendon 1995]; S162A (kcat increased, Ser162 not catalytically important) [Lewendon 1995]; W139F (kcat 10fold decreased) [Lewendon 1995]; Y83F (site-directed mutagenesis, the mutant shows highy reduced activity compared to the wild-type enzyme) [Radeghieri 2007]; Y83F (tyrosine83 is essential for the activity of galactoside transacetylase) [Radeghieri 2007]; Y83L (site-directed mutagenesis, the mutant shows highly reduced activity compared to the wild-type enzyme) [Radeghieri 2007]; Y83L (tyrosine83 is essential for the activity of galactoside transacetylase) [Radeghieri 2007]; Y83V (site-directed mutagenesis, the mutant shows highly reduced activity compared to the wild-type enzyme) [Radeghieri 2007]; Y83V (tyrosine83 is essential for the activity of galactoside transacetylase) [Radeghieri 2007]; G149Ac3c (glycine is substituted by the constrained amino acids 1-aminocyclopropane-1-carboxylic acid, from protein chain A peptide from residues 131-165 are synthetical produced and investigated, the mutated peptide has a reduce conformational flexibility) [Ballano 2008]; G149Ac5c (glycine is substituted by the constrained amino acids 1-aminocyclopentane-1-carboxylic acid, from protein chain A peptide from residues 131-165 are synthetical produced and investigated, the mutated peptide has a reduce conformational flexibility) [Ballano 2008]
Subunits in Escherichia coli: dimer 2 * 24800, strain K12 and ML308, SDS-PAGE [Fried 1980]; dimer (2 * 22671, amino acid sequence analysis) [Fowler 1985]; homotrimer [Radeghieri 2007]; trimer (3 * 28000, recombinant enzyme, SDS-PAGE) [Radeghieri 2007]
Molecular weight in Escherichia coli: 24800 2 * 24800, strain K12 and ML308, SDS-PAGE [Fried 1980]; 47900 strain K12, high-speed equilibrium centrifugation using meniscus depletion technique [Fried 1980]; 49900 strain ML308, high-speed equilibrium centrifugation using meniscus depletion technique [Fried 1980]; 22671 Da (2 * 22671, amino acid sequence analysis) [Fowler 1985]; 45340 Da (amino acid sequence analysis) [Fowler 1985]; 28000 Da (determined by SDS-PAGE and gel filtration, monomer, containing a hexahistidine tag) [Radeghieri 2007]; 80000 Da (recombinant enzyme, gel filtration) [Radeghieri 2007]; 80000 Da (determined by SDS-PAGE and gel filtration, trimer, containing hexahistidine tags) [Radeghieri 2007]
pH optimum in Escherichia coli: 7 (phosphate buffer) [Zabin 1962]; 8.2 (Tris buffer) [Zabin 1962]
Temperature optimum in Escherichia coli: 25 °C (assay at) [Radeghieri 2007]; 25 °C (activity assay) [Radeghieri 2007]
Thermal stability in Escherichia coli: 56 °C (30 min, about 25% loss of activity) [Zabin 1963]
Storage in Escherichia coli: frozen, in salt solution of low ionic strength, stable [Zabin 1963]; in ammonium sulfate suspension, stable for months [Zabin 1963]
Cloning in Escherichia coli: expressed in Escherichia coli [Lewendon 1995, Wang 1999]; gene lacA, overexpression of His6-tagged wild-type and mutant enzymes in Escherichia coli TOP10 cells [Radeghieri 2007]; into the pTrcHisB vector [Radeghieri 2007]
Purification in Escherichia coli: strain ML308 [Zabin 1963, Zabin 1962, Fried 1980]; affinity chromatography [Zabin 1984]; K12 strain H30000 [Fried 1980]; wild-type and mutant enzyme [Lewendon 1995]; recombinant His6-tagged wild-type and mutant enzymes by nickel affinity chromatography, ion exchange chromatography, and gel filtration [Radeghieri 2007]; using a HiTrap metal-chelating affinity chromatography column, a HiTrap desalting, and a Superdex 200 column [Radeghieri 2007]
Names used in Escherichia coli: LacA [Roderick 2005, Radeghieri 2007]; galactoside O-acetyltransferase [Radeghieri 2007]; galactoside transacetylase [Radeghieri 2007]; galactoside acetyltransferase [Ballano 2008]
KM (mM) in Escherichia coli: 0.045 acetyl-CoA E. coli K12 [Fried 1980]; 0.049 acetyl-CoA E. coli ML308 [Fried 1980]; 1200 isopropyl beta-D-thiogalactoside E. coli K12 [Fried 1980]; 1500 isopropyl beta-D-thiogalactoside E. coli ML308 [Fried 1980]
Specific activity (µmol/min/mg) in Escherichia coli: additional information [Fried 1980]

Protein in Staphylococcus aureus: SACOL2570 (Q5HCZ5) (subsp. COL, methicillin-resistant strain, gene SACOL2570) [Luo 2013]
Natural substrates and products in Staphylococcus aureus: acetyl-CoA + a beta-D-galactoside -> CoA + a 6-acetyl-beta-D-galactoside (galactoside acetyltransferases are enzymes that transfer an acetyl group from acetyl coen-zyme A to beta-galactosides. The enzymes have a broad substrate specificity and can acetylate many galactoside derivatives, including thiogalactosides and lactosides) [Luo 2013]
Substrates and products in Staphylococcus aureus: acetyl-CoA + a beta-D-galactoside -> CoA + a 6-acetyl-beta-D-galactoside (CoA binds in the active site formed by the residues from adjacent LbetaH domains. After determination of CoA-bound structure, molecular dynamics simulations are performed to model the binding of AcCoA. Binding of both AcCoA and CoA to SACOL2570 is verified by isothermal titration calorimetry; product: binding of CoA in the 3V4E crystal structure involves residues from two adjacent monomers in the homotrimeric assembly. Residues responsible for CoA binding by SACOL2570 are Asn84, Ala112, Gly141, Lys165, and Arg182) [Luo 2013]
Function in Staphylococcus aureus: evolution (the enzyme is a member of the galactoside acetyltransferase superfamily from methicillin-resistant Staphylococcus aureus) [Luo 2013]; physiological function (the enzyme SACOL2570 is a putative galactoside O-acetyltransferase (GAT) protein and may act as a detoxifying enzyme, acetylating nonmetabolizable carbohydrates to prevent their reentry into the cell. It is potentially involved in the cellular processes of toxin production and antibiotic resistance) [Luo 2013]
Expression in Staphylococcus aureus: down-regulated (the enzyme is downregulated by fusidic acid) [Luo 2013]
Subunits in Staphylococcus aureus: heterotrimer (in solution, small-angle X-ray scattering and dynamic light scattering. The protein subunit consists of an N-terminal alpha-helical domain connected to a C-terminal LbetaH domain) [Luo 2013]
Crystal structure in Staphylococcus aureus: purified recombinant enzyme bound with CoA, hanging drop vapor diffusion method, mixing f 0.001 ml of protein solution containing 2.6 mg/ml Se-Met-labeled enzyme in 10 mM HEPES buffer, pH 7.5 and 500 mM NaCl, with 0.001 ml of reervoir solution containing 200 mM di-ammonium hydrogen citrate, 20% w/v PEG 3350, pH 5.0, 22°C, X-ray diffraction structure determination and analysis at 1.6 A resolution, molecular dynamics and mechanics simulation, modeling [Luo 2013]
Cloning in Staphylococcus aureus: gene SACOL2570, recombinant expression of His-tagged enzyme in Escherichia coli strain BL21-CodonPlus(DE3)RIPL [Luo 2013]
Purification in Staphylococcus aureus: recombinant His-tagged enzyme from Escherichia coli strain BL21-CodonPlus(DE3)RIPL by nickel affinity chromatography, tag cleavage with TEV protease, another step of nickel affinity chromatography, and gel filtration [Luo 2013]
Names used in Staphylococcus aureus: galactoside acetyltransferase [Luo 2013]; GAT [Luo 2013]; SACOL2570 [Luo 2013]

Protein in Escherichia coli ML308: ML308 [Zabin 1963, Zabin 1962]; studied in [Fried 1980]
Natural substrates and products in Escherichia coli ML308: additional information; comment, then products: it is suggested that the enzyme plays an important role in lactose utilization (not stated) [Fried 1980]
Substrates and products in Escherichia coli ML308: acetyl-CoA + isopropyl beta-D-thiogalactoside -> CoA + isopropyl 6-O-acetyl-beta-D-thiogalactoside [Zabin 1963, Zabin 1962, Fried 1980]; acetyl-CoA + methyl beta-D-thiogalactoside -> CoA + methyl 6-O-acetyl-beta-D-thiogalactoside [Zabin 1962]; palmitoyl-CoA [Zabin 1962]; inactive: succinyl-CoA [Zabin 1962]; butyryl-CoA is about 10% as effective as acetyl-CoA, enzyme catalyzes the transfer of acetyl from acetyl-CoA to thiogalactosides but not or at much slower rate to galactosides except when a phenyl group is attached to the oxygen atom at carbon 1, a phenyl group substitution also allows glucosides to react [Zabin 1962]; it is suggested that the enzyme plays an important role in lactose utilization; products: (not stated) [Fried 1980]

Protein in Escherichia coli A324-5: A324-5 [Musso 1973]
Substrates and products in Escherichia coli A324-5: acetyl-CoA + isopropyl beta-D-thiogalactoside -> CoA + isopropyl 6-O-acetyl-beta-D-thiogalactoside [Musso 1973]; acetyl-CoA + p-nitrophenyl-beta-D-galactoside -> CoA + p-nitrophenyl 6-O-acetyl-beta-D-galactoside (twice as effective as isopropyl-beta-D-thiogalactoside) [Musso 1973]; acetyl-CoA + p-nitrophenyl-beta-D-glucoside -> CoA + p-nitrophenyl-6-O-acetyl-beta-D-glucoside [Musso 1973]; crotonyl-CoA [Musso 1973]; oleoyl-CoA [Musso 1973]

Organism in unnamed organism: K12 [Fried 1980]; ML308 [Fried 1980]

References:
[Zabin 1963] Zabin, I. Crystalline thiogalactoside transacetylase (1963), J. Biol. Chem., 238, 3300-3306.
[Zabin 1962] Zabin, I.; Kepes, A.; Monod, J. Thiogalactoside transacetylase (1962), J. Biol. Chem., 237, 253-257.
[Musso 1973] Musso, R.E.; Zabin, I. Substrate specificity and kinetic studies on thiogalactoside transacetylase (1973), Biochemistry, 12, 553-557.
[Zabin 1984] Zabin, I.; Fowler, A.V. Purification of thiogalactoside transacetylase by affinity chromatography (1984), Anal. Biochem., 136, 493-496.
[Fried 1980] Fried, V.A. lac Thiogalactoside transacetylase of Escherichia coli K-12 and ML (1980), J. Bacteriol., 143, 506-509.
[Fowler 1985] Fowler, A.V.; Hediger, M.A.; Musso, R.E.; Zabin, I. The amino acid sequence of thiogalactoside transacetylase of Escherichia coli (1985), Biochimie, 67, 101-108.
[Lewendon 1995] Lewendon, A.; Ellis, J.; Shaw, W.V. Structural and mechanistic studies of galactoside acetyltransferase, the Escherichia coli LacA gene product (1995), J. Biol. Chem., 270, 26326-26331.
[Wang 1999] Wang, X.G.; Roderick, S.L. Expression, purification, crystallization and preliminary x-ray data of Escherichia coli galactoside acetyltransferase (1999), Acta Crystallogr. Sect. D, 55, 1955-1957.
[Roderick 2005] Roderick, S.L. The lac operon galactoside acetyltransferase (2005), C. R. Biol., 328, 568-575.
[Radeghieri 2007] Radeghieri, A.; Bonoli, M.; Parmeggiani, F.; Hochkoeppler, A. Tyrosine 83 is essential for the activity of E. coli galactoside transacetylase (2007), Biochim. Biophys. Acta, 1774, 243-248.
[Ballano 2008] Ballano, G.; Zanuy, D.; Jimenez, A.I.; Cativiela, C.; Nussinov, R.; Aleman, C. Structural analysis of a beta-helical protein motif stabilized by targeted replacements with conformationally constrained amino acids (2008), J. Phys. Chem. B, 112, 13101-13115.
[Luo 2013] Luo, H.B.; Knapik, A.A.; Petkowski, J.J.; Demas, M.; Shumilin, I.A.; Zheng, H.; Chruszcz, M.; Minor, W. Biophysical analysis of the putative acetyltransferase SACOL2570 from methicillin-resistant Staphylococcus aureus (2013), J. Struct. Funct. Genomics, 14, 97-108.